MNXR136124: Acyl-[acyl-carrier-protein] transporter, mitochondrial

Reaction: Dodecanoyl-ACP (MNXM726235) [side 1] = Dodecanoyl-ACP (MNXM726235) [side 2]
Mass and charge balanced. Transport between compartments.
Compounds:
- Dodecanoyl-ACP (MNXM726235; seedM:cpd11468)

The same reaction in each source database:
- ModelSEED rxn09763 (Acyl-[acyl-carrier-protein] transporter, mitochondrial; Acyl-[acyl-carrier-protein] transporter; UAcyl_6_1): Dodecanoyl-ACP [outside] = Dodecanoyl-ACP [inside]
